A compound

[Properties]
  Formula: C50H81N4O15P
  Exact mass: 1008.5436
  Mol weight: 1009.1697

Name of this compound: Calyculin A
KEGG compound C05370

[Cross-references]
  CAS: 101932-71-2
  PubChem: 7744
  KNApSAcK: C00038685
  PDB-CCD: CYU[PDBj]
  NIKKAJI: J342.392A
